Organism: Bordetella avium (strain 197N)

Sub-pathway: GMP from XMP (L-Gln route)
Step 1 of 1: GMP synthase [glutamine-hydrolyzing], gene guaA (BAV1568), UniProt Q2L1U0, EC 6.3.5.2
  XMP + L-glutamine + ATP + H2O = GMP + L-glutamate + AMP + diphosphate + 2 H(+) [RHEA:11680]
  Evidence for the pathway: by sequence model

Pathway: GMP biosynthesis (purine metabolism) in Bordetella avium (strain 197N).
